Adcy3 (MGI:MGI:99675)
GO-CAM causal activity model. Organism: Mus musculus.

Annotated activities:
- Adcy3 has adenylate cyclase activity [author statement supported by traceable reference: PMID 7766992]
- Adcy3 acts causally upstream of or within sensory perception of smell [direct assay: PMID 23077041]
- Adcy3 acts causally upstream of or within activation of adenylate cyclase activity [author statement supported by traceable reference: PMID 7766992]
- Adcy3 has protein binding; input Stoml3 [physical interaction: PMID 12122055]
Other statements:
- Adcy3 (located in cilium (part of olfactory epithelium)) [direct assay: PMID 23077041]
- Adcy3 (located in cilium) [direct assay: PMID 28154160]
- Adcy3 (located in plasma membrane) [author statement supported by traceable reference: PMID 7766992]